Mis18bp1 (MGI:MGI:2145099 )
GO-CAM causal activity model. Organism: Mus musculus.

Other statements:
- Mis18bp1 (part of CENP-A recruiting complex) [PMID 22516971]

Gene products: Mis18bp1